MNXR149733: R06996

Reaction: 25-O-deacetyl-27-O-demethylrifamycin S = 25-O-deacetyl-27-O-demethylrifamycin SV
Not balanced or not checked.
Compounds:
- 25-O-deacetyl-27-O-demethylrifamycin S (MNXM164174; metacycM:CPD-10239), C34H41NO11, charge 0, SMILES CC1=C(O)C2=C3C(=O)C=C(NC(=O)/C(C)=C\C=C\[C@H](C)[C@H](O)[C@@H](C)[C@@H](O)[C@@H](C)[C@H](O)[C@H](C)[C@@H](O)/C=C/O[C@@]4(C)OC1=C3C4=O)C2=O
- 25-O-deacetyl-27-O-demethylrifamycin SV (MNXM730940; metacycM:CPD-10238), C34H43NO11, charge 0, SMILES CC1=C(O)C2=C3C(O)=CC(=C2O)NC(=O)/C(C)=C\C=C\[C@H](C)[C@H](O)[C@@H](C)[C@@H](O)[C@@H](C)[C@H](O)[C@H](C)[C@@H](O)/C=C/O[C@@]2(C)OC1=C3C2=O

The same reaction in each source database:
- ModelSEED rxn04803 (R06996): 3 H+ + Demethyl-desacetyl-rifamycin S = Demethyl-desacetyl-rifamycin SV
